Reaction class: C1y-C4a:C1x-*:C1y+O1a-C1c+O4a; O2x-O1a:C1y-*:C1y-C1c
KEGG reaction class RC00437 (atom-type changes at the reaction centre, the different atoms and the matched atoms)

Substrate-product pairs:
* D-Glyceraldehyde 3-phosphate / 2-Deoxy-D-ribose 5-phosphate

Reactions:
* 2-Deoxy-D-ribose 5-phosphate <=> D-Glyceraldehyde 3-phosphate + Acetaldehyde (R01066)

Pathways:
* Pentose phosphate pathway (rn00030)
* Metabolic pathways (rn01100)

Orthologs:
* deoxyribose-phosphate aldolase [EC:4.1.2.4] (K01619)
